# Condensin I
Type: complex
Organism: Homo sapiens
Identifier: SIGNOR-C341
Members: SMC2, NCAPH, NCAPD2, NCAPG, SMC4

Targets:
1. Condensin I (complex) up-regulates Chromatine_condensation (phenotype) (indirect). PMID 32445620